Effects of silica NPs on Wnt signaling
Silica Nanoparticles Target a Wnt Signal Transducer for Degradation and Impair Embryonic Development in Zebrafish. Hongyang Yi, et al. Theranostics. 2016;6(11):1810-1820. PMC4997238, Scheme 1

The effects of silica NPs on Wnt signaling. Wnt signal is transduced via its receptor, Dvl, the degradation complex and β-Catenin, through which Wnt regulates its target gene expression and multiple biological processes (blue arrow-guided pathway). Cellular uptake of silica NPs promotes Dvl degradation via the endosome-lysosome pathway, and prevents Wnt signal transduction (orange arrow-guided pathway). Blocking the endosome-lysosome pathway enables Dvl to avoid silica NPs-induced degradation and rescues Wnt signaling (purple arrow-guided pathway).

Text mining of the figure suggests these Homo sapiens genes: WNT1, WNT10B, WNT16, WNT4, WNT2B, WNT2, WNT3, WNT8B, WNT9A, DVL3, NPS, WNT11, DVL2, WNT5A, WNT9B, WNT10A, DVL1, WNT8A, WNT6, WNT7A, CTNNB1, WNT3A, WNT5B, WNT7B
